modulation, sodium channel leads to prolonged, Depolarization of neuronal membrane
Key event relationship 603, AOP-Wiki
Upstream event: modulation, sodium channel
Downstream event: prolonged, Depolarization of neuronal membrane

Part of:
- Axonal sodium channel modulation leading to acute mortality (AOP 96)